Arylamine N-acetyltransferase 2 (gene NAT2, UniProt A4Z6T7, HMDBP07367, locus 8p22)

Organism: Homo sapiens
Type: enzyme
General function: Involved in acetyltransferase activity
Domains: Acetyltransf_2 (PF00797)

Reactions:
Acetyl-CoA+an arylamine = Coenzyme A+an N-acetylarylamine (experimental data)
Paraxanthine = 5-Acetylamino-6-formylamino-3-methyluracil (experimental data; R07940)
reaction R08036 (experimental data)
reaction R08248 (experimental data)
reaction R08250 (experimental data)

Associated metabolites:
Paraxanthine; 5-Acetylamino-6-formylamino-3-methyluracil; Aniline; Acetyl-CoA; N-Acetylarylamine; Coenzyme A; 3-Aminosalicylic acid

Gene Ontology:
Function: acetyltransferase activity; catalytic activity; transferase activity; transferase activity, transferring acyl groups; acyltransferase activity; transferase activity, transferring acyl groups other than amino-acyl groups
Process: metabolic process

References:
PMID 18304320